Engineered synthetic metabolic pathway for isobutanol production
Systems Biology as an Integrated Platform for Bioinformatics, Systems Synthetic Biology, and Systems Metabolic Engineering. Bor-Sen Chen, et al. Cells. 2013 Dec;2(4):635-688. PMC3972654, Figure 14

Engineered synthetic metabolic pathway for isobutanol production in E. coli. (A) Schematic representation of engineered isobutanol production pathway. (B) Engineered synthetic genetic circuit to generate the enzymes necessary for pathway in (A) for isobutanol production in E. coli.
